Srd5a2 (MGI:MGI:2150380)
GO-CAM causal activity model. Organism: Mus musculus.

Annotated activities:
- Srd5a2 has 3-oxo-5-alpha-steroid 4-dehydrogenase activity [PMID 11606430]
- Srd5a2 acts causally upstream of or within male genitalia development [PMID 11606430]
- Srd5a2 acts causally upstream of or within androgen biosynthetic process [PMID 15249131]
- Srd5a2 acts causally upstream of or within steroid biosynthetic process [PMID 11606430]